Transport, Outer Membrane in Escherichia coli W
Subsystem of iWFL_1372, a genome-scale metabolic model of Escherichia coli W. It holds 46 reactions and 26 genes.

- 1,4-alpha-D-glucan [extracellular space] → 1,4-alpha-D-glucan [periplasm]. 1,4-alpha-D-glucan transport via diffusion (extracellular to periplasm) irreversible (EC 2.4.1.161), encoded by lamB [ECW_m4400]. MetaNetX MNXR94694.
- Adenosylcobalamin [extracellular space] + H+ [periplasm] → Adenosylcobalamin [periplasm] + H+ [cytosol]. Adenosylcobalimin transport via ton system (extermal), encoded by btuB [ECW_m4324] and (tonB [ECW_m1344] and exbD [ECW_m3277] and exbB [ECW_m3278]). MetaNetX MNXR95472.
- N-Acetylneuraminate [extracellular space] ⇌ N-Acetylneuraminate [periplasm]. N-acetylneuraminate transport via diffusion (extracellular to periplasm), encoded by nanC [ECW_m4668] or ompF [ECW_m1039] or ompC [ECW_m2416]. Rhea 28994, 28993; MetaNetX MNXR95292.
- Adenosine [extracellular space] ⇌ Adenosine [periplasm]. Adenosine transport via diffusion (extracellular to periplasm), encoded by tsx [ECW_m0480]. MetaNetX MNXR95460.
- Aerobactin minus Fe3 [periplasm] + H+ [periplasm] → Aerobactin minus Fe3 [extracellular space] + H+ [cytosol]. Aerobactin secretion (to extracellular), no gene assigned. MetaNetX MNXR95929.
- Aerobactin [extracellular space] + H+ [periplasm] → Aerobactin [periplasm] + H+ [cytosol]. Aerobactin transport via ton system (extracellular), no gene assigned. MetaNetX MNXR95930.
- Cobinamide [extracellular space] + H+ [periplasm] → Cobinamide [periplasm] + H+ [cytosol]. Cobinamide transport via ton system (extermal), encoded by btuB [ECW_m4324] and (tonB [ECW_m1344] and exbD [ECW_m3277] and exbB [ECW_m3278]). MetaNetX MNXR96468.
- Cob(I)alamin [extracellular space] + H+ [periplasm] → Cob(I)alamin [periplasm] + H+ [cytosol]. Cob(1)alamin transport via ton system (extermal), encoded by btuB [ECW_m4324] and (tonB [ECW_m1344] and exbD [ECW_m3277] and exbB [ECW_m3278]). MetaNetX MNXR96472.
- Chloramphenicol [periplasm] + H+ [periplasm] → Chloramphenicol [extracellular space] + H+ [cytosol]. Chloramphenicol transport via TolC system, encoded by (acrA [ECW_m0535] and mdtF [ECW_m3776] and tolC [ECW_m3301]) or (acrA [ECW_m0535] and acrD [ECW_m2689] and tolC [ECW_m3301]). MetaNetX MNXR96809.
- Coprogen [extracellular space] + H+ [periplasm] → Coprogen [periplasm] + H+ [cytosol]. Coprogen transport via ton system (extracellular), encoded by fhuE [ECW_m1210] and (tonB [ECW_m1344] and exbD [ECW_m3277] and exbB [ECW_m3278]). MetaNetX MNXR96875.
- Deoxyadenosine [extracellular space] ⇌ Deoxyadenosine [periplasm]. Deoxyadenosine transport via diffusion (extracellular to periplasm), encoded by tsx [ECW_m0480]. MetaNetX MNXR97081.
- Cu+ [cytosol] + H+ [extracellular space] → Cu+ [extracellular space] + H+ [cytosol]. Copper transport out via proton antiport, encoded by cusC [ECW_m0624] and cusF [ECW_m0625] and cusB [ECW_m0626] and cusA [ECW_m0627]. MetaNetX MNXR96953.
- Deoxycytidine [extracellular space] ⇌ Deoxycytidine [periplasm]. Deoxycytidine transport via diffusion (extracellular to periplasm), encoded by tsx [ECW_m0480]. MetaNetX MNXR97208.
- Dodecanoate (n-C12:0) [extracellular space] → Dodecanoate (n-C12:0) [periplasm]. Fatty acid (dodecanoate) transport via facilitated irreversible diffusion (extracellular to periplasm), encoded by fadL [ECW_m2532]. MetaNetX MNXR97211.
- Deoxyuridine [extracellular space] ⇌ Deoxyuridine [periplasm]. Deoxyuridine transport via diffusion (extracellular to periplasm), encoded by tsx [ECW_m0480]. MetaNetX MNXR97819.
- Ferric 2,3-dihydroxybenzoylserine [extracellular space] + H+ [periplasm] → Ferric 2,3-dihydroxybenzoylserine [periplasm] + H+ [cytosol]. Ferric 2,3-dihydroxybenzoylserine transport via ton system (extracellular), encoded by (fiu [ECW_m0861] and (tonB [ECW_m1344] and exbD [ECW_m3277] and exbB [ECW_m3278])) or (cirA [ECW_m2356] and (tonB [ECW_m1344] and exbD [ECW_m3277] and exbB [ECW_m3278])). MetaNetX MNXR99512.
- Fe(III)hydroxamate [extracellular space] + H+ [periplasm] → Fe(III)hydroxamate [periplasm] + H+ [cytosol]. Fe(III)hydroxamine transport via ton system (extracellular), encoded by fhuA [ECW_m0147] and (tonB [ECW_m1344] and exbD [ECW_m3277] and exbB [ECW_m3278]). MetaNetX MNXR99521.
- Ferrichrome [extracellular space] + H+ [periplasm] → Ferrichrome [periplasm] + H+ [cytosol]. Ferrichrome transport via ton system (extracellular), encoded by fhuA [ECW_m0147] and (tonB [ECW_m1344] and exbD [ECW_m3277] and exbB [ECW_m3278]). MetaNetX MNXR99537.
- Fe-enterobactin [extracellular space] + H+ [periplasm] → Fe-enterobactin [periplasm] + H+ [cytosol]. Fe-enterobactin transport via ton system (extracellular), encoded by fepA [ECW_m0638] and (tonB [ECW_m1344] and exbD [ECW_m3277] and exbB [ECW_m3278]). MetaNetX MNXR99549.
- Fusidic acid [periplasm] + H+ [periplasm] → Fusidic acid [extracellular space] + H+ [cytosol]. Fusidic acid transport via TolC system, encoded by (acrA [ECW_m0535] and mdtF [ECW_m3776] and tolC [ECW_m3301]) or (acrA [ECW_m0535] and acrD [ECW_m2689] and tolC [ECW_m3301]). MetaNetX MNXR99718.
- Generic ferrioxamine-Fe-III [extracellular space] + H+ [periplasm] → Generic ferrioxamine-Fe-III [periplasm] + H+ [cytosol]. Ferroxamine transport via ton system (extracellular), encoded by fhuA [ECW_m0147] and (tonB [ECW_m1344] and exbD [ECW_m3277] and exbB [ECW_m3278]). MetaNetX MNXR143102.
- D-Glucose [extracellular space] → D-Glucose [periplasm]. Glucose transport via diffusion (extracellular to periplasm), encoded by lamB [ECW_m4400]. MetaNetX MNXR100188.
- Guanine [extracellular space] ⇌ Guanine [periplasm]. Guanine transport via diffusion (extracellular to periplasm), encoded by tsx [ECW_m0480]. MetaNetX MNXR100465.
- Hexadecanoate (n-C16:0) [extracellular space] → Hexadecanoate (n-C16:0) [periplasm]. Hexadecanoate transport via facilitated irreversible diffusion (extracellular to periplasm), encoded by fadL [ECW_m2532]. Rhea 45257, 45256; MetaNetX MNXR99101.
- Hexadecenoate (n-C16:1) [extracellular space] → Hexadecenoate (n-C16:1) [periplasm]. Hexadecenoate transport via facilitated irreversible diffusion (extracellular to periplasm), encoded by fadL [ECW_m2532]. MetaNetX MNXR99102.
- Doxorubicin [periplasm] + H+ [periplasm] → Doxorubicin [extracellular space] + H+ [cytosol]. Doxorubicin transport via TolC system, encoded by (acrA [ECW_m0535] and mdtF [ECW_m3776] and tolC [ECW_m3301]) or (acrA [ECW_m0535] and acrD [ECW_m2689] and tolC [ECW_m3301]). MetaNetX MNXR97761.
- Inosine [extracellular space] ⇌ Inosine [periplasm]. Inosine transport via diffusion (extracellular to periplasm), encoded by tsx [ECW_m0480]. MetaNetX MNXR100849.
- Maltotriose [extracellular space] → Maltotriose [periplasm]. Maltotriose transport via diffusion (extracellular to periplasm) irreversible, encoded by lamB [ECW_m4400]. MetaNetX MNXR101359.
- Maltotetraose [extracellular space] → Maltotetraose [periplasm]. MaltotetraoseMaltotriose transport via diffusion (extracellular to periplasm) irreversible, encoded by lamB [ECW_m4400]. MetaNetX MNXR101361.
- Maltose [extracellular space] → Maltose [periplasm]. MaltoseMaltotriose transport via diffusion (extracellular to periplasm) irreversible, encoded by lamB [ECW_m4400]. Rhea 33173, 33172; MetaNetX MNXR101364.
- H+ [periplasm] + Minocycline [periplasm] → H+ [cytosol] + Minocycline [extracellular space]. Minocycline transport via TolC system, encoded by (acrA [ECW_m0535] and mdtF [ECW_m3776] and tolC [ECW_m3301]) or (acrA [ECW_m0535] and acrD [ECW_m2689] and tolC [ECW_m3301]). MetaNetX MNXR101583.
- Myo-Inositol hexakisphosphate [extracellular space] → Myo-Inositol hexakisphosphate [periplasm]. Myo-inositol phosphate transport via diffusion (extracellular to periplasm), no gene assigned. MetaNetX MNXR101585.
- Octadecanoate (n-C18:0) [extracellular space] → Octadecanoate (n-C18:0) [periplasm]. Octadecanoate transport via facilitated irreversible diffusion (extracellular to periplasm), encoded by fadL [ECW_m2532]. Rhea 39807, 39808; MetaNetX MNXR99109.
- Octadecenoate (n-C18:1) [extracellular space] → Octadecenoate (n-C18:1) [periplasm]. Octadecenoate (n-C18:1) transport via facilitated irreversible diffusion (extracellular to periplasm), encoded by fadL [ECW_m2532]. Rhea 33658, 33655; MetaNetX MNXR99110.
- Protoheme [periplasm] → Protoheme [extracellular space]. Protoheme transport irreversible out via diffusion (periplasm to extracellular), no gene assigned. MetaNetX MNXR102625.
- Maltohexaose [extracellular space] → Maltohexaose [periplasm]. Maltohexaose transport via diffusion (extracellular to periplasm) irreversible, encoded by lamB [ECW_m4400]. MetaNetX MNXR101354.
- Maltopentaose [extracellular space] → Maltopentaose [periplasm]. MaltopentaoseMaltotriose transport via diffusion (extracellular to periplasm) irreversible, encoded by lamB [ECW_m4400]. MetaNetX MNXR101356.
- Tetradecanoate (n-C14:0) [extracellular space] → Tetradecanoate (n-C14:0) [periplasm]. Tetradecanoate transport via facilitated irreversible diffusion (extracellular to periplasm), encoded by fadL [ECW_m2532]. MetaNetX MNXR99092.
- Tetradecenoate (n-C14:1) [extracellular space] → Tetradecenoate (n-C14:1) [periplasm]. Tetradecenoate transport via facilitated irreversible diffusion (extracellular to periplasm), encoded by fadL [ECW_m2532]. MetaNetX MNXR99096.
- H+ [periplasm] + Tetracycline [periplasm] → H+ [cytosol] + Tetracycline [extracellular space]. Tetracycline transport via TolC system, encoded by (acrA [ECW_m0535] and mdtF [ECW_m3776] and tolC [ECW_m3301]) or (acrA [ECW_m0535] and acrD [ECW_m2689] and tolC [ECW_m3301]). MetaNetX MNXR104977.
- Uridine [extracellular space] ⇌ Uridine [periplasm]. Uridine transport via diffusion (extracellular to periplasm), encoded by tsx [ECW_m0480]. MetaNetX MNXR105165.
- 4-Hydroxyphenylacetate [extracellular space] ⇌ 4-Hydroxyphenylacetate [periplasm]. 4-hydroxyphenylacetate transport via diffusion (extracellular to periplasm), encoded by ariR [ECW_m1249] or ydgJ [ECW_m1790] or mak [ECW_m0464]. MetaNetX MNXR95054.
- Novobiocin [extracellular space] ⇌ Novobiocin [periplasm]. Novobiocin transport via diffusion (extracellular to periplasm), spontaneous (no gene). Rhea 35178, 35176; MetaNetX MNXR102008.
- H+ [periplasm] + Novobiocin [periplasm] → H+ [cytosol] + Novobiocin [extracellular space]. Novobiocin transport via TolC system, encoded by (acrA [ECW_m0535] and mdtF [ECW_m3776] and tolC [ECW_m3301]) or (acrA [ECW_m0535] and acrD [ECW_m2689] and tolC [ECW_m3301]). MetaNetX MNXR102009.
- Rifampin [extracellular space] ⇌ Rifampin [periplasm]. Rifampin transport via diffusion (extracellular to periplasm), spontaneous (no gene). Rhea 35234, 35231; MetaNetX MNXR104014.
- H+ [periplasm] + Rifampin [periplasm] → H+ [cytosol] + Rifampin [extracellular space]. Rifampin transport via TolC system, encoded by (acrA [ECW_m0535] and mdtF [ECW_m3776] and tolC [ECW_m3301]) or (acrA [ECW_m0535] and acrD [ECW_m2689] and tolC [ECW_m3301]). MetaNetX MNXR104015.

Genes: lamB, btuB, tonB, exbD, exbB, nanC, ompF, ompC, tsx, acrA, mdtF, tolC, acrD, fhuE, cusC, cusF, cusB, cusA, fadL, fiu, cirA, fhuA, fepA, ariR, ydgJ, mak